PKP1 (SGD:S000001304)
GO-CAM causal activity model. Organism: Saccharomyces cerevisiae S288C.

Annotated activities:
- PKP1 acts in protein-containing complex assembly (input pyruvate dehydrogenase complex) [mutant phenotype: PMID 16643908]
- PKP1 acts in regulation of mitophagy [mutant phenotype: PMID 31548421]
- PKP1 has protein kinase activity [direct assay: PMID 17918780]
- PKP1 has pyruvate dehydrogenase (acetyl-transferring) kinase activity [mutant phenotype: PMID 18180296]
- PKP1 has pyruvate dehydrogenase (acetyl-transferring) kinase activity; input PDA1 [mutant phenotype: PMID 16643908]
Other statements:
- PKP1 (located in mitochondrion) [direct assay: PMID 17918780]